Triacylglycerol degradation in Acinetobacter baylyi ADP1
Subsystem of OptFlux repository model iAbaylyiV4, a genome-scale metabolic model of Acinetobacter baylyi ADP1. It holds 1 reaction and 2 genes.
The model file names no subsystems; reactions are grouped by the subsystem or pathway that their identifiers have in BiGG, VMH, KEGG or MetaCyc, so a group may be only a fragment of its pathway.

1. triacylglycerol lipase (TRIACYLGLYCEROL-LIPASE-RXN)
   triacylglycerol + h2o => generic fatty acid chain of triacylglycerol + 1,2-diacylglycerol  (cytosol)
   Genes: ACIAD_RS14975 [ACIAD3309] or ACIAD_RS05140 [ACIAD1121]

Genes: ACIAD_RS14975, ACIAD_RS05140